SEED subsystem: Aspartate aminotransferase protein family

Functional roles, each with the reactions it catalyses.

N-succinyl-L,L-diaminopimelate aminotransferase alternative (EC 2.6.1.17)
  rxn03087: 2-Oxoglutarate + N-Succinyl-L-2,6-diaminopimelate <=> L-Glutamate + N-Succinyl-L-2-amino-6-oxopimelate

Class: Experimental Subsystems